Pathway figure: Life cycle of the HBV shown by green arrows step by step
Paper: The Interactions Between HBV and the Innate Immunity of Hepatocytes. Fayed Attia Koutb Megahed, et al. Viruses. 2020 Mar;12(3):285. PMC7150781, F2
Possible Homo sapiens genes, matched automatically to the figure's text: PARTICL, SLC10A1, APP, AAAS, AAA1, ERVW-4

Caption: Life cycle of the HBV shown by green arrows step by step. Mature HBV virions enter hepatocytes through the sodium taurocholate cotransporting polypeptide receptor (NTCP) on the cell membrane (Step 1). After release from the viral envelope, the nucleocapsid is then transported to the nucleus where the genome is repaired to form covalently closed circular DNA (cccDNA) (Steps 2, 3 and 4). Using cccDNA as the template, viral RNAs are transcribed and exported into the cytoplasm where they are translated to form the viral proteins (Steps 5, 6 and 7). Additionally, pregenomic RNA (pgRNA) is packaged by core protein, along with the polymerase protein, and the viral genome is replicated through reverse transcription (RT) of the pgRNA to form the - strand, followed by partial synthesis of the + strand (Steps 8 and 9). Mature nucleocapsids can then either be recycled back to the nucleus to maintain a pool of cccDNA, or enveloped and secreted through the endosomal sorting complexes required for transport (ESCRT) pathway (Steps 10, 11 and 12).
